Text mining of the figure suggests these Homo sapiens genes: ERVK-8, ERVK-10, ERVK-9, ERVK-21, ERVK-18, ERVK-25, ERVK-24, ERVK-19, BAK1, FER, SERPINB6, VPS18, PAK1IP1, ACD, SULT1A1, ST8SIA4

Caption: Plant small peptides (SPs) mediate biotic stress responses (A) Systemin interacts with its receptor SYR1 to trigger the production of proteinase inhibitors and the biosynthesis of jasmonic acid (JA) and ethylene as defense signals against herbivores or pathogens. Systemin and the beneficial fungus Trichoderma afroharzianum T22 confer resistance against the pest Tuta absoluta by modulating the JA and salicylic acid (SA) signaling pathways. (B) CAPE1 enhances plant immunity against pathogens such as Pst DC3000 in tomato and Pyrenophora nodorum in wheat. (C) RALF23 and RALF33 negatively regulate plant immune responses by interacting with the receptor‐like kinase FER. This interaction promotes the formation of receptor complexes with immune kinases EFR and FLS2, as well as the co‐receptor BAK1, thereby attenuating immune signaling pathways and suppressing PTI. (D) Exogenous application of mature Pep3, PIP1, and SCOOP12 enhances resistance to Pst DC3000 in Arabidopsis. CAPE, CAP‐derived peptide; PTI, pattern‐triggered immunity; FER, FERONIA; FLS2, Flagellin‐Sensing 2; EFR, EF‐Tu receptor; PEP, plant elicitor peptide; PIP, PAMP‐induced secreted peptide; SCOOP12, Serine‐Rich Endogenous Peptide 12
Paper: Decoding small peptides: Regulators of plant growth and stress resilience. Fei Xiao, et al. J Integr Plant Biol. 2025 Mar 10;67(3). PMC11951405, F9
Pathway figure: Decoding small peptides: Regulators of plant growth and stress resilience
